Reaction: H2O + Protoanemonin <-> cis-Acetylacrylate (SABIO-RK)
Pathways: Chlorocyclohexane and chlorobenzene degradation; Microbial metabolism in diverse environments
KEGG Reaction: R05510